# EMC7
Type: protein
Organism: Homo sapiens
Identifier: Q9NPA0
Protein name: Endoplasmic reticulum membrane protein complex subunit 7

Targets:
- EMC7 is a component of Endoplasmic reticulum membrane complex, EMC8 variant (complex). PMID 32439656
- EMC7 is a component of Endoplasmic reticulum membrane complex- EMC9 variant (complex). PMID 32439656